# NR0B1 (nuclear receptor subfamily 0 group B member 1)

Organism: Homo sapiens
Source: OmniPath curated transcription factor targets

Targets, with the resources that list them (10):
- CYP19A1 (cytochrome P450 family 19 subfamily A member 1): CollecTRI, DoRothEA, ExTRI, GEREDB, TRRUST; PMID 11427738, 12213901, 14580722, 17342735, 22427816, 23846226
- NR5A1 (nuclear receptor subfamily 5 group A member 1): ARACNe-GTEx, CollecTRI, DoRothEA, ExTRI, GEREDB, TRRUST; PMID 10446902, 10965053, 11384875, 11796523, 11990799, 15879363, 20943815
- STAR (steroidogenic acute regulatory protein): CollecTRI, DoRothEA, ExTRI, TRRUST; PMID 10403575, 11384875, 11427738, 11459805, 15181096, 16857744, 18787026, 19822634 and 2 more
- NR1H4 (nuclear receptor subfamily 1 group H member 4): ARACNe-GTEx, CollecTRI, DoRothEA, ExTRI, TRRUST; PMID 21856289
- CAMP (cathelicidin antimicrobial peptide): CollecTRI, DoRothEA, TRRUST; PMID 12213901
- ESRRG (estrogen related receptor gamma): CollecTRI, DoRothEA, GEREDB, TRRUST; PMID 16314306
- CYP17A1 (cytochrome P450 family 17 subfamily A member 1): CollecTRI, DoRothEA, ExTRI, GEREDB, TRRUST; PMID 11145739, 11592817, 11857908, 12566726, 15155786
- PBX1 (PBX homeobox 1): CollecTRI, DoRothEA, TRRUST; PMID 18984668
- NOS1 (nitric oxide synthase 1): CollecTRI, DoRothEA, ExTRI, GEREDB, TRRUST; PMID 12456803, 19726747
- AMH (anti-Mullerian hormone): CollecTRI, DoRothEA, ExTRI, NTNU.Curated, TRRUST; PMID 11259267, 11990799, 12732652, 13678390, 15829514
